sulfolactate degradation I

Organisms with evidence: Chromohalobacter salexigens DSM 3043
Source: MetaCyc
The source copy stores no step order; order and directions below are inferred from shared metabolites.

Identifier: PWY-6616
Synonyms: sulfolactate degradation I,3-sulfolactate degradation I
Pathway class: Sulfolactate Degradation
Expected taxonomic range: Bacteria
Key reactions: R-sulfolactate sulfo-lyase; S-sulfolactate dehydrogenase
References: PMID 16341843, 16302849, 19581363, 20007648, 20150239, 15758220

Summary:
General Background

Organosulfonate compounds are found in the environment as both natural products and xenobiotics. They are catabolized by microorganisms that utilize the carbon and sulfur moieties. Aliphatic C3 sulfonates are widespread natural products found in the environment and are derived from microbial, plant and animal sources. The bacterial catabolism of C3 sulfonates such as (RS)-3-sulfolactate (racemic sulfolactate), 3-sulfopyruvate, and L-cysteate has been studied. The work has focused on the catabolism of the carbon moiety, the fate of the sulfonate group, and the transport systems necessary for organosulfonates to cross the cell membrane. Bioinformatics analyses have shown a diversity in pathways of sulfonate degradation in bacteria from both marine and terrestrial environments (in [PMID 20007648] and reviewed in [PMID 16341843]).

To date, three desulfonation pathways have been proposed for the degradation of (RS)-3-sulfolactate including:

(1) sulfolactate degradation I: direct desulfonation of (2R)-3-sulfolactate by the enzyme R-sulfolactate sulfo-lyase, encoded by the suyA and suyB genes. (2S)-3-sulfolactate is isomerized to (2R)-3-sulfolactate via 3-sulfopyruvate by two dehydrogenases of opposite stereochemistry, encoded by slcC and comC.

(2) sulfolactate degradation II: oxidation of (RS)-3-sulfolactate to 3-sulfopyruvate by sulfolactate dehydrogenase (slcD), followed by decarboxylation of sulfopyruvate to sulfoacetaldehyde by the sulfopyruvate decarboxylase encoded by the comD and comE genes, desulfonation to acetyl phosphate by xsc, and conversion of acetyl phosphate to acetyl-CoA.

(3) sulfolactate degradation III: oxidation of (RS)-3-sulfolactate to 3-sulfopyruvate by sulfolactate dehydrogenase (slcD), transamination of 3-sulfopyruvate to L-cysteate, and desulfonation of L-cysteate to pyruvate by the product of the cuyA gene.

In all of these pathways the bisulfite or sulfite produced by the desulfonation reaction is proposed to be transported through the cell membrane and oxidized to sulfate by a periplasmic enzyme, possibly the product of genes sorAB in some organisms [PMID 19581363, 20150239, 16341843].

In each of these pathways a different enzymatic desulfonation mechanism is used. In sulfolactate degradation I desulfonation occurs via (2R)-3-sulfolactate by EC 4.4.1.24, sulfolactate sulfo-lyase (see 3-sulfolactate sulfo-lyase from Paracoccus pantotrophus NKNCYSA and R-sulfolactate sulfo-lyase from Chromohalobacter salexigens DSM 3043 for examples [PMID 15758220].

In sulfolactate degradation II desulfonation occurs via sulfoacetaldehyde by EC 2.3.3.15, sulfoacetaldehyde acetyltransferase. See sulfoacetaldehyde acetyltransferase, encoded by the xsc gene in Roseovarius nubinhibens ISM for example [PMID 19581363, 20150239].

In sulfolactate degradation III desulfonation occurs via L-cysteate by EC 4.4.1.25, (S)-cysteate sulfo-lyase. See L-cysteate sulfo-lyase from Ruegeria pomeroyi DSS-3 and L-cysteate sulfo-lyase from Roseovarius nubinhibens ISM for examples [PMID 19581363, 16302849].

About This Pathway

The marine γ-proteobacterium Chromohalobacter salexigens DSM 3043 grows aerobically with (RS)-3-sulfolactate as the sole source of carbon and energy. This compound was used quantitatively with stoichiometric release of the sulfonate moiety as sulfate. Thus, both enantiomers ((2R)-3-sulfolactate and (2S)-3-sulfolactate) were oxidized. A postulated pathway was supported by enzymatic studies utilizing cell extracts and purified enzymes. Genes encoding the pathway enzymes, a putative regulator and a putative transporter were located in a cluster [PMID 20007648].

The pathway is inducible although its regulation has not yet been elucidated. A putative transcriptional regulator gene suyR has been identified. In this pathway a transporter(s) is necessary for one or both enantiomers of the polar (RS)-3-sulfolactate to cross the cytoplasmic membrane. Genes slcHFG have been proposed to encode a putative 3-component uptake system, although this remains to be firmly established [PMID 20007648].

S-sulfolactate dehydrogenase (slcC) is a novel enzyme with an unusual role as a partial racemase in a degradative pathway. Full racemization is achieved by the successive action of two dehydrogenases of different stereochemistry [PMID 20007648]. The bisulfite (sulfite) produced by SuyAB was proposed to be exported from the cell although the nature of the putative cytoplasmic membrane export system and a putative periplasmic sulfite dehydrogenase remains unknown. The carbon skeleton enters central metabolism as pyruvate [PMID 20007648].

Reaction steps:
1. (2S)-3-sulfolactate + NAD+ <=> 3-sulfopyruvate + NADH + H+ (EC 1.1.1.310; RXN-11689)
   enzyme: S-sulfolactate dehydrogenase [Chromohalobacter salexigens], encoded by slcC (Csal_1770)
2. 3-sulfopyruvate + NADPH + H+ <=> (2R)-3-sulfolactate + NADP+ (EC 1.1.1.338; RXN-11690)
   enzyme: R-sulfolactate oxidoreductase [Chromohalobacter salexigens], encoded by comC (Csal_1771)
3. (2R)-3-sulfolactate => pyruvate + sulfite + H+ (EC 4.4.1.24; RXN-11691)
   enzyme: 3-sulfolactate sulfo-lyase [Paracoccus pantotrophus], encoded by suyA (Q58Y44) + suyB (Q58Y43)
   enzyme: R-sulfolactate sulfo-lyase [Chromohalobacter salexigens], encoded by suyB (Csal_1766) + suyA (Csal_1765)

Genes (4): slcC, comC, suyA, suyB
